Candidate Homo sapiens genes, from OCR of the figure and alias matching: DNASE2, CCL2, TNF, CD36, FAT1, PNPLA3

Caption: A. Mechanisms of Hepatic Steatosis. The fatty acids necessary for triglyceride synthesis in the liver come from three sources: (1) dietary carbohydrate (CHO), which reaches the liver from the intestine and is converted to fatty acid via de novo lipogenesis; (2) dietary fat, which reaches the liver from the intestine; and (3) fatty acids released from adipose tissue, which reach the liver through the circulation. De novo lipogenesis is emphasized in the schematic because this pathway is disproportionately up-regulated in persons with NASH [, ]. Inflammatory signals from adipose tissue are important regulators of hepatic steatosis: TNF and CCL2, which are induced during obesity, stimulate fat accumulation in hepatocytes, whereas adiponectin, through its down-regulation in obesity, permits fat to accumulation in “ectopic” organs such as liver. Finally, the genetic background of the host plays an important role in the predisposition to and severity of steatosis. Persons inheriting the I148M polymorphism in the PNPLA3 gene (adiponutrin) are at increased risk of steatosis.B. Mechanisms of Liver Injury in NASH. Liver injury in NASH involves cell death, inflammation and fibrosis. The major events leading to cell death are (a) lipotoxicity, resulting from intracellular accumulation of saturated fatty acids, cholesterol, or other toxic lipids; and (b) oxidative injury, which is the result of ROS production by dysfunctional mitochondria or overactive CYP2E1. Once hepatocytes die they release danger signals, which activate Kupffer cells and HSC resulting in inflammation and fibrosis, respectively; TLRs and the inflammasome are important mediators of these processes. Activated Kupffer cells secrete IL-1 and TNF. These cytokines act on hepatocytes by accentuating steatosis and promoting further cytotoxicity [, , , ]. They can also stimulate hepatic fibrosis by promoting HSC survival []. In addition, activated Kupffer cells release chemokines that recruit inflammatory macrophages, continuing the inflammatory cycle []. Notably, adipose tissue and the intestine continue to be important to the liver as hepatic steatosis progresses to NASH. Adipocyte-derived fatty acids can activate TLRs and inflammasomes in hepatocytes, Kupffer cells and stellate cells; adipose tissue-derived cytokines can enhance hepatocyte steatosis, accentuate hepatocyte death, and contribute to the inflammatory and fibrotic milieu of the liver. The intestine is a source of bacterial endotoxin, which also signals through TLRs on liver cells promoting a pro-inflammatory, pro-fibrotic state. New data implicate gut bacteria-derived IL-17 as an important mediator of NASH [].
Paper: Mechanisms of Liver Injury in Non-Alcoholic Steatohepatitis. Caroline C. Duwaerts, et al. Curr Hepatol Rep. ;13(2):119-129. PMC4097318, F1a
Pathway figure: Mechanisms of Liver Injury in Non-Alcoholic Steatohepatitis
